ADAR (adenosine deaminase, RNA-specific)
Signalling relations curated in SPIKE. Organism: Homo sapiens.

- Upstream: ISGF3 activates (+) ADAR by transcription regulation [Ward 2002, PMID 12396729]
- Downstream: ADAR inhibits (-) MIR142. Editing of pri-miR-142, the precursor of miRNA-142, expressed in hematopoietic tissues, resulted in suppression of its processing by Drosha. The edited pri-miR-142 was degraded by Tudor-SN, a component of RISC and also a ribonuclease specific to inosine-containing dsRNAs. [Yang 2006, PMID 16369484]